Protein propagation and secretion in neurodegeneration.Intracellular (cell 1) accumulation of pathogenic or misfolded proteins triggers quality control clearance mechanisms
Two sides of the same coin: tyrosine kinase inhibition in cancer and neurodegeneration. Michaeline Hebron, et al. Neural Regen Res. 2015 Nov;10(11):1767-1769. PMC4705787, F1

Protein propagation and secretion in neurodegeneration.Intracellular (cell 1) accumulation of pathogenic or misfolded proteins triggers quality control clearance mechanisms. Route A–Protein can be ubiquitinated (Ub: Ubiquitin) and degraded via the proteasome. Route B–Autophagy is a major bulk degradation pathway. Accumulating proteins are first sequestered into a phagophore, which matures into a double-membrane autophagosome and fuses with the lysosome that contains digestive enzymes. If proteins are not degraded due to failure of the proteasome or autophagy, they may be secreted (Route C via exocytosis) into the synapse. Toxic proteins in the synaptic cleft may cross to (cell 2) an adjacent cell, resulting in trans-synaptic protein propagation. Extracellular or secreted proteins may be re-routed via the endosomal system and re-internalized into Cell 1 or destroyed by immune responses via activated microglia. Aβ: Amyloid beta; α-Syn: alpha-Synuclein; ER: endoplasmic reticulum; TDP-43: transactive response DNA binding protein 43 kDa.

Text mining of the figure suggests these Homo sapiens genes: ASS1, MAPT, TARDBP
